Platelet Theory
Early Host Interactions That Drive the Dysregulated Response in Sepsis. Steven W. Kerrigan, et al. Front Immunol. 2019;10:1748. PMC6691039, Figure 1

Platelet Theory. An invading pathogen binds to platelets either directly (absence of plasma protein) or indirectly (presence of plasma protein). Binding results in platelet activation via Src kinases which results in prostanoid release, cytokine secretion, granule secretion, and activation of GPIIbIIIa. Release of ADP and thromboxane A2 (TXA2) serves to amplify the platelet response. In conjunction with this, activation of GPIIbIIIa allows fibrinogen binding resulting in platelet aggregation. Secretion of platelet cytokines and chemokines activates the vascular endothelium. For example, secreted TNFa activates the TNFR1 receptor on endothelial cells which triggers the death pathway resulting in apoptosis. This results in endothelial cell shrinkage and loss of barrier integrity leading to increased vascular permeability and shock. Separation of endothelial cells allows for pathogens to escape the bloodstream and infect major organs which eventually leads to multi organ failure.

Automatic matches of the figure's words to Homo sapiens gene names (unchecked): SYK, LAT, CDH5
